MNXR108185: S-adenosyl-L-methionine:3',4',5-trihydroxy-3,7-dimethoxyflavone 4'-O-methyltransferase

Reaction: S-adenosyl-L-homocysteine (MNXM1102167) + H(+) (MNXM1) + 3',5-dihydroxy-3,4',7-trimethoxyflavone (MNXM4313) = S-adenosyl-L-methionine (MNXM1363767) + 3',4',5-trihydroxy-3,7-dimethoxyflavone (MNXM2325)
Mass and charge balanced.
Compounds:
- S-adenosyl-L-homocysteine (MNXM1102167; chebi:57856), C14H20N6O5S, charge 0, SMILES NC1=NC=NC2=C1N=CN2[C@@H]1O[C@H](CSCC[C@H]([NH3+])C(=O)[O-])[C@@H](O)[C@H]1O
- H(+) (MNXM1; mnx:PROTON), H, charge 1, SMILES [H+]
- 3',5-dihydroxy-3,4',7-trimethoxyflavone (MNXM4313; chebi:77770), C18H15O7, charge -1, SMILES COC1=CC([O-])=C2C(=O)C(OC)=C(C3=CC(O)=C(OC)C=C3)OC2=C1
- S-adenosyl-L-methionine (MNXM1363767; chebi:59789), C15H23N6O5S, charge 1, SMILES C[S+](CC[C@H]([NH3+])C(=O)[O-])C[C@H]1O[C@@H](N2C=NC3=C2N=CN=C3N)[C@H](O)[C@@H]1O
- 3',4',5-trihydroxy-3,7-dimethoxyflavone (MNXM2325; chebi:77710), C17H13O7, charge -1, SMILES COC1=CC2=C(C(=O)C(OC)=C(C3=CC(O)=C(O)C=C3)O2)C([O-])=C1
EC numbers: 2.1.1.83 (3,7-dimethylquercetin 4'-O-methyltransferase)

The same reaction in each source database:
- KEGG R03456 (S-adenosyl-L-methionine:3',4',5-trihydroxy-3,7-dimethoxyflavone 4'-O-methyltransferase): S-Adenosyl-L-methionine + 3,7-Di-O-methylquercetin <=> S-Adenosyl-L-homocysteine + 3,7,4'-Tri-O-methylquercetin
- MetaCyc 2.1.1.83-RXN: S-adenosyl-L-methionine + 3,7-dimethylquercetin => H+ + 3,7,4'-trimethylquercetin + S-adenosyl-L-homocysteine
- Rhea 21832: 3',4',5-trihydroxy-3,7-dimethoxyflavone + S-adenosyl-L-methionine = 3',5-dihydroxy-3,4',7-trimethoxyflavone + S-adenosyl-L-homocysteine + H(+)
- ModelSEED rxn02472 (S-Adenosyl-L-methionine:3',4',5-trihydroxy-3,7-dimethoxyflavone 4'-O-methyltransferase; 3,7-dimethylquercetin 4'-O-methyltransferase; 3,7-dimethylquercitin 4'-O-methyltransferase [mis-spelt]; 4'-O-methyltransferase; 4'-OMT; R03456; S-Adenosyl-L-methionine:3',4',5-trihydroxy-3,7-dimethoxyflavone; S-adenosyl-L-methionine:3',4',5-trihydroxy-3,7-dimethoxyflavone 4'-O-methyltransferase; S-adenosyl-L-methionine:5,3',4'-trihydroxy-3,7-dimethoxyflavone 4'-O-methyltransferase; flavonol 4'-O-methyltransferase; flavonol 4'-methyltransferase): S-Adenosyl-L-methionine + 3,7-Di-O-methylquercetin = S-Adenosyl-homocysteine + H+ + 3,7,4'-Tri-O-methylquercetin
